Pathway figure: Bone Marrow Microenvironment Mechanisms in Acute Myeloid Leukemia
Paper: The Bone Marrow Microenvironment Mechanisms in Acute Myeloid Leukemia. Débora Bifano Pimenta, et al. Front Cell Dev Biol. 2021;9:764698. PMC8639599, F2
Text mining of the figure suggests these Homo sapiens genes: MSC, CXCR4, CXCL12, EMCN, CD44, CD34

Caption: Cellular and molecular components of bone marrow vascular niche in both healthy and leukemic scenarios. The illustration compares the functioning of the vascular niche under a normal context and during leukemogenesis. In a physiological scenario, HSCs acquire a proliferative profile and differentiated phenotype. PECAM-1 stabilizes the endothelial layer. EMCN, in turn, is a potential molecule related to angiogenesis. Another pathway associated with vessel morphogenesis is the VEGF/VEGFR. E-selectin acts as a promoter of HSCs proliferation. In the AML scenario, there are important axes that mediate the anchorage of leukemic stem cells (LSCs) to endothelial cells such as E-selectin/CD44 and VCAM-1/VLA-4. Signaling pathways such as VEGF/VEGFR and Notch/Dll4, in turn, are related to tumor angiogenesis. GM-CSF is a molecule with mitotic properties on LSCs, secreted by VEGF-stimulated endothelial cells. Cytokines, especially IL-1 beta and TNF-alpha, secreted by LSCs promote the attachment of these cells to the endothelium.
